Causal activity model. Organism: Mus musculus.

1. activity of Cfap43 [mutant phenotype: PMID 35451961]
   is causally upstream of or within spermatogenesis [mutant phenotype: PMID 35451961]
2. activity of Cfap44 [mutant phenotype: PMID 35451961]
   is causally upstream of or within spermatogenesis [mutant phenotype: PMID 35451961]
3. activity of Armc2 [mutant phenotype: PMID 35451961]
   is causally upstream of or within spermatogenesis [mutant phenotype: PMID 35451961]
4. activity of Ccdc146 [mutant phenotype: PMID 35451961]
   is causally upstream of or within spermatogenesis [mutant phenotype: PMID 35451961]
Other statements:
- Armc2
- Ccdc146
- Cfap43
- Cfap44
- molecular_function
- spermatogenesis

Gene products: Armc2, Ccdc146, Cfap43, Cfap44

Model: Cfap43, Cfap44, Armc2, Ccdc146 mouse PMID:35451961